Organism: Francisella tularensis subsp. mediasiatica (strain FSC147)

Sub-pathway: L-seryl-tRNA(Sec) from L-serine and tRNA(Sec)
Step 1 of 1: Serine--tRNA ligase, gene serS (FTM_1344), UniProt B2SDH2, EC 6.1.1.11
  tRNA(Ser) + L-serine + ATP = L-seryl-tRNA(Ser) + AMP + diphosphate + H(+) [RHEA:12292]
  tRNA(Sec) + L-serine + ATP = L-seryl-tRNA(Sec) + AMP + diphosphate + H(+) [RHEA:42580]
  Location: Cytoplasm
  Evidence for the pathway: by sequence model

Pathway: selenocysteinyl-tRNA(Sec) biosynthesis (aminoacyl-trna biosynthesis) in Francisella tularensis subsp. mediasiatica (strain FSC147).
